Organism: Yarrowia lipolytica (strain CLIB 122 / E 150) (Yeast) (Candida lipolytica)

Sub-pathway: D-ribose 5-phosphate from D-ribulose 5-phosphate (non-oxidative stage)
Step 1 of 1: Ribose-5-phosphate isomerase, gene RKI1 (YALI0B06941g), UniProt Q6CFH4, EC 5.3.1.6
  aldehydo-D-ribose 5-phosphate = D-ribulose 5-phosphate [RHEA:14657]
  Location: Cytoplasm

Pathway: pentose phosphate pathway (carbohydrate degradation) in Yarrowia lipolytica (strain CLIB 122 / E 150) (Yeast) (Candida lipolytica).
